# ALG9 deficiency
KEGG variant 79796v1, Homo sapiens
Type: Loss of function
Gene: ALG9  ALG9 alpha-1,2-mannosyltransferase

[Variations]
  mutations; OmimVar: 606941

[Networks]
  N-Glycan biosynthesis (nt06015)

[Diseases]
  Congenital disorders of glycosylation type I (H00118)

[References]
  Weinstein M et al. CDG-IL: an infant with a novel mutation in the ALG9 gene and additional phenotypic features. Am J Med Genet A 136:194-7 (2005) PMID:15945070
